YLR125W (SGD:S000004115)
Organism: Saccharomyces cerevisiae S288C
Type: Gene Ontology causal activity model

Annotated activities:
- YLR125W has no recorded molecular function [no data found: GO_REF:0000015]
- YLR125W acts in sulfur compound metabolic process [mutant phenotype: PMID 38124683]
Other statements:
- YLR125W has no recorded location [no data found: GO_REF:0000015]